Uridine monophosphate synthetase isoform A (UMPS)

Organism: not recorded

Reactions catalysed
Orotic acid + Phosphoribosyl pyrophosphate <=> Orotidylic acid
Orotidylic acid => Uridine 5'-monophosphate